Candidate Homo sapiens genes, from OCR of the figure and alias matching: S100A6, IMMT, ACAT1, EMP1

Caption: Purine mononucleotide and thiamine pyrophosphate biosynthetic pathways in S. enterica. Shown is a schematic representation of the biosynthetic pathways for purine mononucleotides and thiamine pyrophosphate (TPP). Relevant intermediates are indicated. The phosphorylation of AIRs to AIR by STM4066, allowing it to enter the pathway as an intermediate, is shown. When present, the gene products responsible for the various reactions are indicated near the step they catalyze. Abbreviations: PRA, phosphoribosylamine; THZ-P, thiazole phosphate; HMP-PP, 4-amino-5-hydroxymethyl-2-methylpyrimidine pyrophosphate.
Paper: The stm4066 Gene Product of Salmonella enterica Serovar Typhimurium Has Aminoimidazole Riboside (AIRs) Kinase Activity and Allows AIRs To Satisfy the Thiamine Requirement of pur Mutant Strains. Michael Dougherty, et al. J Bacteriol. 2003 Jan;185(1):332-339. PMC141821, F1
Pathway figure: Purine mononucleotide and thiamine pyrophosphate biosynthetic pathways in S
